Schematic representing the signaling pathways involved in ferroptotic induction and inhibition
Ferroptosis—The “Double-Edged Sword” in Cancer: Mechanisms of Tumor Suppression/Resistance and Therapeutic Manipulation. Danielle Quaranto, et al. Biology (Basel). 2026 Jan;15(1). PMC12784773, F1

A schematic representing the signaling pathways involved in ferroptotic induction and inhibition. System Xc− is a cystine/glutamate antiporter that allows for the uptake of cystine, a key precursor for glutathione (GSH) synthesis. Glutathione is an important cofactor that is used by glutathione peroxidase 4 (GPX4), which is a key antioxidant defense against lipid peroxidation. GPX4 can, in turn, be inhibited by RSL3. The KEAP–NRF2 pathway protects against lipid peroxidation and oxidative stress through the eventual transcription of antioxidant genes such as GPX4. However, ARF can inhibit NRF2, preventing transcription of antioxidant genes. Transferrin receptors can bind to iron-bound transferrin, allowing for the uptake of iron in the ferric state (Fe3+). Ferric iron is then converted to ferrous iron (Fe2+) via STEAP3, which contributes to the formation of a labile iron pool. Ferritin proteins can bind iron, but when degraded by proteins such as NCOA4, they can also release iron, contributing to the labile pool. The labile pool of iron can undergo the Fenton reaction, leading to the formation of reactive oxygen species (ROS) and peroxidation of lipids, which triggers ferroptosis. Ferroportin is a transmembrane protein that can transport iron out of the cell to reduce the labile pool and iron overload of the cell. Iron chelators can also sequester iron for a similar effect. Ferrostatin-1 and liproxstatin-1 scavenge lipid peroxides, inhibiting ferroptosis. ACSL4 activates polyunsaturated fatty acids (PUFAs) to PUFA-CoA that are needed for the synthesis of membrane phospholipids. These phospholipids can oxidize the membrane phospholipids, further contributing to the creation of ROS and lipid peroxides. [Figure created on BioRender.com]

Automatic matches of the figure's words to Homo sapiens gene names (unchecked): SLC7A11, SLC3A2, TF, ACSL4, STEAP3, KEAP1, GPX4, FER, NCOA4
